CTPS2 (Homo sapiens): relations recorded in Recon X
Pathway Commons derived these pairs by rule from the database's reactions. Any PMIDs belong to those reactions, and may not test the pair.

CTPS2 catalyses a step that follows the step catalysed by ACOT8 [PMID 179827, 9305892]; AGXT2 [PMID 1296212, 3003500, 4762917, 4797019, 4822504, 5059882 and 4 more]; ALDH4A1 [PMID 454616, 1296212, 2088925, 3003500, 4762917, 4797019 and 4 more]; CMPK1 [PMID 10462544, 11912132]; ETNPPL [PMID 1296212, 3003500, 4762917, 4797019, 4822504, 5059882 and 4 more]; GLUL [PMID 8551033, 9359847, 10899599, 16179339, 16267323, 16820675 and 1 more]; HACD1 [PMID 8602861, 8661012, 10395894, 10721716, 15489334]; HACD2 [PMID 8602861, 8661012, 10395894, 10721716, 15489334]; LDHA [PMID 1296212, 3003500, 4762917, 4797019, 4822504, 5059882 and 3 more]; LGSN; ME1 [PMID 1296212, 1993674, 3003500, 4762917, 4797019, 4822504 and 2 more]; ME2 [PMID 1296212, 1993674, 3003500, 4762917, 4797019, 4822504 and 2 more]; ME3 [PMID 1296212, 1993674, 3003500, 4762917, 4797019, 4822504 and 2 more]; NME1 [PMID 9924799, 10899599, 16179339]; NME2 [PMID 9924799, 10899599, 16179339]; NME3 [PMID 10899599, 16179339]; NME6 [PMID 10899599, 16179339]; SI [PMID 11945275]; SLC1A5 [PMID 8702519, 10698697, 10899599, 14530974, 16179339, 16820675]; SLC25A19 [PMID 9829974, 11311135, 11742806, 15280038, 16785209]; SLC38A1 [PMID 10747860, 10891391, 10899599, 10930503, 11325958, 11342143 and 2 more]; SLC38A2 [PMID 10747860, 10891391, 10899599, 10930503, 11325958, 11342143 and 5 more]; SLC38A3 [PMID 10823827, 12845534]; SLC38A4 [PMID 10747860, 10891391, 10930503, 11325958, 11342143, 11414754]; SLC38A5 [PMID 10823827, 10899599, 12845534, 16179339].
CTPS2 catalyses a step that follows the step catalysed by SLC3A2 [PMID 10734121, 10863037, 10899599, 11546643, 14770310, 16179339 and 1 more]; SLC6A14 [PMID 10747860, 10891391, 10930503, 11325958, 11342143, 11414754 and 1 more]; SLC7A10 [PMID 10734121, 10863037, 14770310]; SLC7A5 [PMID 14770309, 14770310]; SLC7A6 [PMID 10899599, 11546643, 14770309, 14770310, 16179339, 18195088]; SLC7A7 [PMID 11546643, 18195088]; UGP2 [PMID 9119383].
CTPS2 catalyses a step that precedes the step catalysed by AGXT2 [PMID 1296212, 3003500, 4762917, 4797019, 4822504, 5059882 and 4 more]; ALDH4A1 [PMID 454616, 1296212, 2088925, 3003500, 4762917, 4797019 and 4 more]; BCAT1 [PMID 6933702, 9165094]; CDS1 [PMID 3718705, 9115637, 9407135, 10899599, 16179339, 16820675]; CMAS [PMID 9689047, 10899599, 16179339]; CMPK1 [PMID 10462544, 11912132]; ETNPPL [PMID 1296212, 3003500, 4762917, 4797019, 4822504, 5059882 and 4 more]; FPGS [PMID 1409616, 8662720, 10777604, 10899599, 16179339, 16820675]; GAD1 [PMID 1924293, 8088791, 10673368, 10899599, 14691540, 16179339 and 3 more]; GAD2 [PMID 1924293, 8088791, 10673368, 10899599, 14691540, 16179339 and 3 more]; GCLC [PMID 7826375, 9675072, 10515893, 10733484, 10899599, 12663448 and 3 more]; GCLM [PMID 7826375, 9675072, 10515893, 10733484, 10899599, 12663448 and 3 more]; GLUL [PMID 8551033, 9359847, 10899599, 16179339, 16267323, 16820675 and 2 more]; GOT1 [PMID 2225456, 3346220, 6930651, 7113743, 7460273, 10899599 and 3 more]; GPT [PMID 1931970, 9119391, 10899599, 11863375, 16179339, 16820675]; GPT2 [PMID 10899599, 11863375, 16179339]; HIBCH [PMID 1968061]; KYAT1 [PMID 8908429, 10559215, 10756023]; LGSN; MAN1C1 [PMID 319948, 894284, 1296212, 3003500, 3003502, 4436326 and 6 more]; NAGS [PMID 1296212, 3003500, 4762917, 4797019, 4822504, 5059882 and 6 more]; NME1 [PMID 1968061, 3511062]; NME1-NME2 [PMID 1968061, 3511062]; NME2 [PMID 1968061, 3511062]; NME3 [PMID 1968061, 3511062].
CTPS2 catalyses a step that precedes the step catalysed by NME4 [PMID 1968061, 3511062]; NME5 [PMID 1968061, 3511062]; NME6 [PMID 1968061, 3511062]; NME7 [PMID 1968061, 3511062]; PCYT1A [PMID 7918629, 9593753, 10899599, 16179339, 16820675]; PCYT1B [PMID 9593753, 10899599, 16179339, 16820675]; PCYT2 [PMID 9083101, 10899599, 16179339, 16820675, 18583706]; PKLR [PMID 1968061, 3511062]; PKM [PMID 1968061, 3511062]; PSAT1 [PMID 10899599, 12633500, 16179339, 16820675]; QPRT [PMID 422125, 1577759, 4288894, 4803836, 9689047]; RPL36A [PMID 11923312, 12906824, 15893380]; SLC17A6 [PMID 8632143, 10899599, 11432869, 11698620, 12151341, 12811560 and 3 more]; SLC17A7 [PMID 8632143, 10899599, 11001057, 11432869, 11698620, 12151341 and 5 more]; SLC17A8 [PMID 8632143, 10899599, 11432869, 11698620, 12151341, 12811560 and 4 more]; SLC25A12 [PMID 10369257, 10642534, 10899599, 11566871, 12602510, 14598172 and 6 more]; SLC25A13 [PMID 10369257, 10642534, 10899599, 11566871, 12602510, 14598172 and 6 more]; SLC25A18 [PMID 10899599, 11897791, 14598172, 15592994, 16179339, 16820675 and 1 more]; SLC25A22 [PMID 10899599, 11897791, 14598172, 15592994, 16179339, 16820675 and 1 more]; SLC3A2 [PMID 7358676, 10899599, 11417227, 14770310, 15151999, 16179339 and 1 more]; SLC7A11 [PMID 7358676, 10899599, 11417227, 14770310, 15151999, 16179339 and 1 more].
CTPS2 controls consumption of L-glutamine [PMID 1296212, 3003500, 4762917, 4797019, 4822504, 5059882 and 1 more]; UTP(4-) [PMID 10899599, 16179339, 16820675]; pyruvate [PMID 1296212, 3003500, 4762917, 4797019, 4822504, 5059882 and 1 more].
CTPS2 controls production of 2-oxoglutaramate [PMID 1296212, 3003500, 4762917, 4797019, 4822504, 5059882 and 1 more]; CTP(4-) [PMID 10899599, 16179339, 16820675]; L-alanine [PMID 1296212, 3003500, 4762917, 4797019, 4822504, 5059882 and 1 more]; L-glutamate(1-) [PMID 10899599, 16179339, 16820675].